MNXR177061: RXN-8059.c

Reaction: pyrrocorphinate (MNXM1101880) + 2 H2O (WATER) = Precorrin 2 (MNXM1372007) + 2 NH4(+) (MNXM729302) + Ni(2+) (MNXM731950)
Not balanced or not checked.

The same reaction in each source database:
- ModelSEED rxn24587 (RXN-8059.c): 2 NH3 + Ni2+ + Precorrin 2 = 2 H2O + 3 H+ + pyrrocorphinate
